Gene regulatory networks involved in photoreceptor development
Photoreceptor cell fate specification in vertebrates. Joseph A. Brzezinski, et al. Development. 2015 Oct 1;142(19):3263-3273. PMC4631758, F3

Gene regulatory networks involved in photoreceptor development. (A) A possible gene regulatory network for progenitors in their last cell cycle. Ascl1 can activate Otx2, although it is not necessary for this event. Thus, other factors (asterisk) and/or the loss of Notch signaling are needed to activate Otx2 expression. The expression of Ascl1 requires intact miRNA regulatory pathways. Otx2 and Rorb combine to activate Prdm1. Alternatively, Rorb and Foxn4 can cooperate to activate Ptf1a and push the cell towards amacrine or horizontal cell fates. Transient expression of Otx2 and Prdm1 does not prevent amacrine and horizontal development. (B) A possible gene regulatory network in Otx2-expressing precursors. Ptf1a suppresses Otx2, probably through downstream effectors. Otx2 activates several genes needed for photoreceptor and bipolar cell formation. Many, perhaps all, of these targets require additional co-factors for their expression. Prdm1 and Vsx2 are likely to cross-repress each other to stabilize photoreceptor and bipolar fates, respectively. (C) A gene regulatory network that simultaneously shows the rod and cone specification pathways. Otx2 and Crx are expressed by all photoreceptors. Downstream of Otx2, Prdm1 silences the bipolar cell pathway (gray). Nrl and Nr2e3 expression defines rods, whereas Thrb2 and Rxrg expression marks cones. The activities of Thrb2 (positive and negative) and Rxrg (negative) are needed to generate green (Opn1mw-expressing) cones. Drawn with BioTapestry ().

Automatic matches of the figure's words to Homo sapiens gene names (unchecked): PTF1A, FOXN4, RORB, VSX2, RXRG, PRDM1, OTX2, CRX, NR2E3, NRL
